Organism: Escherichia coli (strain UTI89 / UPEC)

Member: Bifunctional protein GlmU, gene glmU (UTI89_C4282), UniProt Q1R4K5, EC 2.7.7.23, 2.3.1.157
  alpha-D-glucosamine 1-phosphate + acetyl-CoA = N-acetyl-alpha-D-glucosamine 1-phosphate + CoA + H(+) [RHEA:13725]
  N-acetyl-alpha-D-glucosamine 1-phosphate + UTP + H(+) = UDP-N-acetyl-alpha-D-glucosamine + diphosphate [RHEA:13509]
  Cofactors: Mg(2+)
  Location: Cytoplasm
  Function: Catalyzes the last two sequential reactions in the de novo biosynthetic pathway for UDP-N-acetylglucosamine (UDP-GlcNAc). The C-terminal domain catalyzes the transfer of acetyl group from acetyl coenzyme A to glucosamine-1-phosphate (GlcN-1-P) to produce N-acetylglucosamine-1-phosphate (GlcNAc-1-P), which is converted into UDP-GlcNAc by the transfer of uridine 5-monophosphate (from uridine 5-triphosphate), a reaction catalyzed by the N-terminal domain.
  Evidence for the pathway: by sequence model

Pathway: LPS lipid A biosynthesis (bacterial outer membrane biogenesis) in Escherichia coli (strain UTI89 / UPEC).
